Organism: Zingiber zerumbet (Shampoo ginger) (Amomum zerumbet)

Member: Beta-eudesmol synthase, gene ZSS2, UniProt B1B1U4, EC 4.2.3.68, 4.2.3.84, 4.2.3.85
  (2E,6E)-farnesyl diphosphate + H2O = beta-eudesmol + diphosphate [RHEA:29495] PMID:18242187
  (2E,6E)-farnesyl diphosphate + H2O = 10-epi-gamma-eudesmol + diphosphate [RHEA:30947] PMID:18242187
  (2E,6E)-farnesyl diphosphate + H2O = alpha-eudesmol + diphosphate [RHEA:30951] PMID:18242187
  Cofactors: Mg(2+), Mn(2+)
  Location: Cytoplasm
  Function: Involved in the biosynthesis of beta-eudesmol, a sesquiterpene with antifungal activity and responsible for resistance of plants to ant attack. Produces mainly beta-eudesmol, but also smaller amounts of 10-epi-gamma-eudesmol, alpha-eudesmol and aristolene.

Pathway: terpenoid biosynthesis (secondary metabolite biosynthesis) in Zingiber zerumbet (Shampoo ginger) (Amomum zerumbet).
